Automatic matches of the figure's words to Homo sapiens gene names (unchecked): PI3, PDK1, BAX

Caption: Mechanism of ACS against CCI injury. CCI induced mitochondrial damage that led to cell apoptosis. ACS exerted neuroprotection by modulating the PI3K/AKT signaling pathway, decreasing the expression of pro-apoptotic factors Bax, Cyto-c, and Caspase-3.
Paper: Exploring the neuroprotection of the combination of astragaloside A, chlorogenic acid and scutellarin in treating chronic cerebral ischemia via network analysis and experimental validation. Fang Cheng, et al. Heliyon. 2024 Apr 30;10(8):e29162. PMC11036006, F13
Pathway figure: Exploring the neuroprotection of the combination of astragaloside A, chlorogenic acid and scutellarin in treating chronic cerebral ischemia via network analysis and experimental validation
